NUAK1 (Homo sapiens): relations recorded in HumanCyc
Pathway Commons derived these pairs by rule from the database's reactions. Any PMIDs belong to those reactions, and may not test the pair.

NUAK1 catalyses a step that follows the step catalysed by OGA [PMID 11788610].